PIAS2 (protein inhibitor of activated STAT, 2)
Signalling relations curated in SPIKE. Organism: Homo sapiens.

- Member of: SUMO ligases (family); PIAS (family); SUMO E3 ligases (family)
- Downstream: PIAS2 activates (+) SMAD4 by sumoylation [Ohshima 2003, PMID 14514699]
- Interacts with: DDX39B (Y2H) [PMID 14667819, 17145710]; SUMO1 (IP) [PMID 16189514]; UBE2I (IP) [PMID 16189514, 16713569]; MSX2 (IP) [PMID 16189514]; DIS3 (Y2H) [PMID 15231747]; HDAC3 (IP) [PMID 16189514]; AR (IP) [PMID 11477070, 16713569]; GLUL (Y2H) [PMID 20936779]; HCFC1 [PMID 12244100]; PARK7 (IP) [PMID 16189514]; TOPBP1 (IP) [PMID 17006541]; GTF2IRD1 (IP) [PMID 16189514]; ESR2 [PMID 11117529]; ENOPH1 [PMID 15582666]; NAV2 (IP) [PMID 16189514]; SREBF2 (Y2H) [PMID 20936779]; STAT4 (IP) [PMID 16189514]; MAGEA4 (Y2H) [PMID 14739298]